Possible Homo sapiens genes, matched automatically to the figure's text: STAT1, TOPBP1, ATM, ATR

Caption: STAT-5-dependent activation of ATM and ATR pathways, required for HPV genome amplificationHigh-risk HPV activates STAT-5 to mediate TopBP1 transcriptionally to promote ATR pathway. Meanwhile, STAT-5 does not directly regulate Tip60; instead, it partially work through PPARg to manipulate Tip60 activation which consequently facilitates ATM activation. HPV E7 oncogene is responsible for STAT-5 activation as well as interaction with other factors such as Rb, ATM, NBS1, HDAC, and p21. E6 gene may collaborate with other viral proteins to act on Tip60 in addition to its role in p53 degradation. E2 is capable of interacting with TopBP1 to mediate HPV initial replication
Paper: DNA damage response is hijacked by human papillomaviruses to complete their life cycle. Shi-yuan Hong. J Zhejiang Univ Sci B. 2017 Mar;18(3):215-232. PMC5369246, Fig. 3
Pathway figure: STAT-5-dependent activation of ATM and ATR pathways, required for HPV genome amplificationHigh-risk HPV activates STAT-5 to mediate TopBP1 transcriptionally to promote ATR pathway
